Pathway: fatty acid biosynthesis
Organism: Ehrlichia ruminantium (strain Welgevonden)

Class: Lipid metabolism

Member: Beta-ketoacyl-[acyl-carrier-protein] synthase III, gene fabH (Erum5720), UniProt Q5HAV9, EC 2.3.1.180
  malonyl-[ACP] + acetyl-CoA + H(+) = 3-oxobutanoyl-[ACP] + CO2 + CoA [RHEA:12080]
  Location: Cytoplasm
  Evidence for the pathway: by sequence model
